Transcription factor: EPAS1 (endothelial PAS domain protein 1)
Species: Homo sapiens
Database: HTRIdb
Content: experimentally verified transcription factor binding to human genes, grouped by technique and paper

Chromatin Immunoprecipitation, PMID 11912213 (1):
- VEGFA (vascular endothelial growth factor A)

Chromatin Immunoprecipitation, PMID 17018600 (1):
- F7 (coagulation factor VII)

Electrophoretic Mobility Shift Assay, PMID 15039136 (1):
- SERPINE1 (serpin family E member 1)
